Reaction: (E)-4-coumaroyl-CoA + shikimate = trans-4-coumaroylshikimate + CoA
Mass and charge balanced.
Compounds:
- (E)-4-coumaroyl-CoA (MNXM1363816; chebi:85008), C30H38N7O18P3S, charge -4, SMILES CC(C)(COP(=O)([O-])OP(=O)([O-])OC[C@H]1O[C@@H](N2C=NC3=C2N=CN=C3N)[C@H](O)[C@@H]1OP(=O)([O-])[O-])[C@@H](O)C(=O)NCCC(=O)NCCSC(=O)/C=C/C1=CC=C(O)C=C1
- shikimate (MNXM602; chebi:36208), C7H9O5, charge -1, SMILES O=C([O-])C1=C[C@@H](O)[C@@H](O)[C@H](O)C1
- trans-4-coumaroylshikimate (MNXM2787; chebi:57768), C16H15O7, charge -1, SMILES O=C(/C=C/C1=CC=C(O)C=C1)O[C@@H]1CC(C(=O)[O-])=C[C@@H](O)[C@H]1O
- CoA (MNXM727276; chebi:57287), C21H32N7O16P3S, charge -4, SMILES CC(C)(COP(=O)([O-])OP(=O)([O-])OC[C@H]1O[C@@H](N2C=NC3=C2N=CN=C3N)[C@H](O)[C@@H]1OP(=O)([O-])[O-])[C@@H](O)C(=O)NCCC(=O)NCCS

The same reaction in each source database:
- KEGG: p-Coumaroyl-CoA + Shikimate <=> CoA + 4-Coumaroylshikimate
- MetaCyc: (E)-4-coumaroyl-CoA + shikimate => trans-5-O-(4-coumaroyl)shikimate + coenzyme A
- ModelSEED: 4-Coumaroyl-CoA + Shikimate = CoA + 4-Coumaroylshikimate

Names: 4-coumaroyl-CoA:shikimate O-(hydroxycinnamoyl)transferase; 4-Coumaroyl-CoA:shikimate O-(hydroxycinnamoyl)transferase; R02416; Shikimate O-hydroxycinnamoyltransferase; shikimate O-hydroxycinnamoyltransferase; shikimate hydroxycinnamoyltransferase; rxn41_r; rxn41_m; 2.3.1.133-RXN.n
EC numbers: 2.3.1.133 (shikimate O-hydroxycinnamoyltransferase)
Source identifiers: KEGG R02416, MetaCyc 2.3.1.133-RXN, ModelSEED rxn01743, ModelSEED rxn32817, ModelSEED rxn32822, ModelSEED rxn37912
MetaNetX MNXR195685
